Possible Homo sapiens genes, matched automatically to the figure's text: GPX4, LPCAT3, ACSL4
Possible Mus musculus genes, matched automatically to the figure's text: Gpx4, Lpcat3, Acsl4, 1S

Caption: Summary of ferroptosis mechanisms and signaling pathway. Ferroptosis inducers/sensitizers are colored red. Ferroptosis inhibitors are colored green. 2,2-BP, 2,2-bipyridyl; ACSL4, acyl-CoA synthetase long chain family member 4; ALOX, arachidonate lipoxygenase; BHT, butylated hydroxytoluene; CoQ10, coenzyme Q10; CPX, ciclopirox olamine; DFO, deferoxamine; D-PUFA, deuterated polyunsaturated fatty acids; Fer-1, ferrostatin-1; FIN56, ferroptosis inducer 56; FINO2, ferroptosis inducer endoperoxide; GPX4, glutathione peroxidase 4; GSSG, glutathione disulfide; HMG-CoA, β-hydroxy β-methylglutaryl-CoA; IKE, imidazole ketone erastin; LPCAT3, lysophosphatidylcholine acyltransferase 3; PL-PUFA (PE), polyunsaturated-fatty-acid-containing phospholipids; PL-PUFA(PE)-OOH, polyunsaturated-fatty-acid-containing-phospholipid hydroperoxides; PUFA, polyunsaturated fatty acid; ROS, reactive oxygen species; RSL3, RAS-selective lethal 3
Paper: Unsolved mysteries: How does lipid peroxidation cause ferroptosis?. Huizhong Feng, et al. PLoS Biol. 2018 May;16(5):e2006203. PMC5991413, F1
Pathway figure: Unsolved mysteries: How does lipid peroxidation cause ferroptosis?
